# Coumaphos syn-dimer
KEGG compound C11027

## Properties
Formula: C28H32Cl2O10P2S2
Exact mass: 724.0289
Mol weight: 725.5312

## Cross-references
PubChem: 13210
ChEBI: 3905
NIKKAJI: J2.787.086D
